2-Dimethylaminoethylphosphonate (cpd03383) in ModelSEED biochemistry

formula C4H12NO3P, charge 0, mass 152.0; SMILES C[NH+](C)CCP(=O)([O-])O; InChIKey QVUUJUCAEDDQDR-UHFFFAOYSA-N

Synonyms: N-Dimethyl-2-aminoethylphosphonate

KEGG C05680

Formed in:
- 2-Methylaminoethylphosphonate <=> 2-Dimethylaminoethylphosphonate (rxn03370)
Consumed in:
- 2-Dimethylaminoethylphosphonate + Activated methyl group <=> 2-Trimethylaminoethylphosphonate (rxn06185)